Causal activity model. Organism: Homo sapiens.

1. citrate transmembrane transporter activity, enabled by SLC35G1 [PMID 39508819]
   citrate(3-) (located in cytosol) => citrate(3-) (located in extracellular region) [PMID 39508819]
   occurs in: basolateral plasma membrane (part of enterocyte) [PMID 39508819]
   part of: intestinal absorption [PMID 39508819]
2. citrate transmembrane transporter activity, enabled by SLC13A2 [PMID 38552027]
   citrate(3-) (located in extracellular region) => citrate(3-) (located in cytosol) [PMID 10894787, PMID 38552027]
   occurs in: apical plasma membrane (part of enterocyte) [PMID 27927654]
   part of: intestinal absorption [GO_REF:0000024]

Gene products: SLC13A2, SLC35G1

Model: Intestinal absorption of citrate by the luminal and basolateral citrate transporters SLC13A2 and SLC35G1, respectively (Human).